# Cuprous oxide
KEGG compound C18714
Also called: Copper (I) oxide

[Properties]
* Formula: Cu2O
* Exact mass: 141.8541
* Mol weight: 143.09

[Classification]
* Pesticides > Pesticides > Fungicides > Copper fungicides

[Cross-references]
* CAS: 1317-39-1
* PubChem: 124489388
